Text mining of the figure suggests these Homo sapiens genes: SMO, SUFU, MYC

Caption: Sonic Hedgehog Pathway: Shh acts on Ptch to inhibit the repression of Smo by Ptch. GLI releases from SuFu to promote transcription of target genes upon binding to CBP/p300. Green arrow represents “activation”. Abbreviation: Shh: Sonic Hedgehog; Ptch: Patched; Smo: Smoothened; CBP: CREB binding protein; SuFu: Suppressor of Fused.
Paper: Neurogenic Traditional Chinese Medicine as a Promising Strategy for the Treatment of Alzheimer’s Disease. Sravan Gopalkrishnashetty Sreenivasmurthy, et al. Int J Mol Sci. 2017 Feb;18(2):272. PMC5343808, F1
Pathway figure: Sonic Hedgehog Pathway: Shh acts on Ptch to inhibit the repression of Smo by Ptch
